NUF2: pathway-derived functional interactions
Reactome functional interaction network. Organism: Homo sapiens.

NUF2 is acted on by [catalysis, same complex, shared input] PLK1.
NUF2 is acted on by [catalysis] CCNB1, CCNB2, CDK1, ESPL1.
NUF2 is functionally linked, without direction, to [same complex, same reaction, shared input] CDC42, DIAPH2.
NUF2 is functionally linked, without direction, to [same complex, shared input] AHCTF1, AURKB, B9D2, BIRC5, BUB1, BUB1B, BUB3, CDC20, CDCA5, CDCA8, CENPA, CENPC, CENPE, CENPF, CENPH, CENPI, CENPK, CENPL, CENPM, CENPN, CENPO, CENPP, CENPQ, CENPS, CENPT, CENPU, CKAP5, CLASP1, CLASP2, CLIP1, DSN1, DYNC1H1, DYNC1I1, DYNC1I2, DYNC1LI1, DYNC1LI2, DYNLL1, DYNLL2, EML4, ERCC6L, INCENP, ITGB3BP, KIF18A, KIF2A, KIF2B, KIF2C, KNL1, KNTC1, MAD1L1, MAD2L1, MAPRE1, MIS12, NDC80, NDE1, NDEL1, NSL1, NUDC, NUP107, NUP133, NUP160, NUP37, NUP43, NUP85, NUP98, PAFAH1B1, PDS5A, PDS5B, PMF1, PPP1CC, RAD21, RANBP2, RANGAP1, RCC2, RPS27, SEC13, SEH1L, SGO1, SGO2, SKA1, SKA2, SMC1A, SMC3, SPC24, SPC25, SPDL1, STAG1, STAG2, TAOK1, WAPL, XPO1, ZW10, ZWILCH, ZWINT.